pathway: Aminobenzoate degradation

ModelSEED model template for archaea, version 6. Each reaction is followed by the functional roles that bring it into a model.

NADH + O2 + 3 H+ + Anthranilate => NAD + CO2 + NH3 + Catechol (rxn00594; conditional)
NADPH + O2 + 3 H+ + Anthranilate => NADP + CO2 + NH3 + Catechol (rxn00595; conditional)
NADPH + O2 + 2 H+ + Anthranilate => NADP + NH3 + 2,3-Dihydroxybenzoate (rxn00722; conditional)
H+ + 2,3-Dihydroxybenzoate => CO2 + Catechol (rxn00592; conditional)
ATP + CoA + Anthranilate => PPi + AMP + Anthranilyl-CoA (rxn00723; conditional)
  requires: PQS biosynthesis protein PqsA, anthranilate-CoA ligase (EC 6.2.1.32)
2 NADH + O2 + 2 H+ + Anthranilyl-CoA => H2O + 2 NAD + 2-Amino-5-oxo-cyclohex-1-enecarboxy-CoA (rxn02808; conditional)
2 H2O + 2-Amino-5-oxo-cyclohex-1-enecarboxy-CoA => CoA + CO2 + NH3 + 1,4-Cyclohexanedione (rxn03835; gapfilling)
H2O + Benzoyl phosphate => Phosphate + 2 H+ + Benzoate (rxn01034; conditional)
NADPH + O2 + H+ + Benzoate => H2O + NADP + 4-Hydroxybenzoate (rxn00959; conditional)
H+ + 4-Hydroxybenzoate <=> CO2 + Phenol (rxn00921; conditional)
NADPH + O2 + H+ + Phenol => H2O + NADP + Catechol (rxn00586; conditional)
NADH + O2 + 2 H+ + ABEE => H2O + NAD + CO2 + p-Aminophenol (rxn01863; conditional)
NADPH + O2 + 2 H+ + ABEE => H2O + NADP + CO2 + p-Aminophenol (rxn01864; conditional)
H+ + 4-Hydroxybenzoylformate => CO2 + p-Hydroxybenzaldehyde (rxn01933; conditional)
O2 + Vanillyl alcohol => H2O2 + Vanillin (rxn02065; conditional)
H2O + NAD + Vanillin <=> NADH + 2 H+ + Vanillate (rxn03969; conditional)
  requires: Vanillin dehydrogenase (Hydroxybenzaldehyde dehydrogenase) (EC 1.2.1.28) AND Probable VANILLIN dehydrogenase oxidoreductase protein (EC 1.-.-.-)
NADH + O2 + H+ + Vanillate => H2O + NAD + Formaldehyde + Protocatechuate (rxn03586; conditional)
  requires: Vanillate O-demethylase oxygenase subunit (EC 1.14.13.82)
O2 + Protocatechuate => H+ + 4-Carboxy-2-hydroxymuconate semialdehyde (rxn01193; conditional)
2-Hydroxy-2-hydropyrone-4,6-dicarboxylate <=> 4-Carboxy-2-hydroxymuconate semialdehyde (rxn03097; conditional)
NAD + 2-Hydroxy-2-hydropyrone-4,6-dicarboxylate <=> NADH + H+ + 2-Pyrone-4,6-dicarboxylate (rxn02981; conditional)
H2O + 2-Pyrone-4,6-dicarboxylate <=> H+ + 4-Carboxy-2-hydroxyhexa-2,4-dienedioate (rxn02980; conditional)
H2O + 4-Nitrophenyl phosphate => Phosphate + PNP (rxn02166; conditional)
  requires: Alkaline phosphatase (EC 3.1.3.1) OR 4-nitrophenylphosphatase (EC 3.1.3.41)
NADH + O2 + PNP => H2O + NAD + 4-Nitrocatechol (rxn02165; conditional)
H+ + Gallate => CO2 + Pyrogallol (rxn02324; conditional)
Pyrogallol <=> Phloroglucinol (rxn02992; conditional)
(S)-Mandelate <=> (R)-Mandelate (rxn02688; conditional)
O2 + Tetrahydrobiopterin + (S)-Mandelate => H2O + Dihydrobiopterin + (S)-4-Hydroxymandelate (rxn02690; conditional)
O2 + H+ + (S)-4-Hydroxymandelate => CO2 + H2O2 + p-Hydroxybenzaldehyde (rxn01934; conditional)
O2 + 3-O-Methylgallate => H+ + Methanol + 2-Pyrone-4,6-dicarboxylate (rxn02983; conditional)
O2 + 4-Sulfocatechol => 2 H+ + 3-Sulfomuconate (rxn03590; gapfilling)
H+ + 3-Sulfomuconate <=> 4-Sulfolactone (rxn03695; conditional)
H2O + 4-Sulfolactone <=> H+ + Sulfite + Maleylacetate (rxn03720; gapfilling)
NADP + Dihydrophloroglucinol <=> NADPH + H+ + Phloroglucinol (rxn03619; conditional)
o-Aminophenol <=> N-Hydroxyarylamine (rxn03684; conditional)
NADH + 2 H+ + Hydroxybenzoquinone <=> NAD + Hydroxyquinol (rxn03699; conditional)
NADPH + H+ + Nitrobenzol <=> H2O + NADP + Nitrosobenzene (rxn03701; conditional)
NADPH + H+ + Nitrosobenzene <=> NADP + N-Hydroxyarylamine (rxn03700; conditional)
O2 + o-Aminophenol => 2-Aminomuconate semialdehyde (rxn03705; gapfilling)
H2O + DNTP <=> H+ + PNP + DETP (rxn03721; conditional)
NADPH + O2 + PNP => H2O + NADP + Nitrite + Chinone (rxn03571; conditional)
NADPH + H+ + Chinone <=> NADP + Quinol (rxn03558; conditional)
NADPH + O2 + H+ + Quinol => H2O + NADP + Hydroxyquinol (rxn04666; conditional)
H2O + Aminoparathion <=> H+ + p-Aminophenol + DETP (rxn03781; gapfilling)
H2O + DETP <=> H+ + H2S + Diethylphosphoric acid (rxn03782; gapfilling)
H2O + Paraoxon <=> H+ + PNP + Diethylphosphoric acid (rxn03837; conditional)
2 H2O + Cyanobenzene <=> NH3 + Benzoate (rxn03870; conditional)
ATP + CoA + Benzoate => PPi + AMP + H+ + Benzoyl-CoA (rxn01035; conditional)
H2O + Cyanobenzene <=> Benzamide (rxn03875; conditional)
H2O + Benzamide => NH3 + Benzoate (rxn03869; conditional)
  requires: Aliphatic amidase amiE (EC 3.5.1.4)
H2O + (R)-Mandelamide <=> NH3 + (R)-Mandelate (rxn04033; conditional)
3-Hydroxyaminophenol <=> Aminohydroquinone (rxn04795; conditional)
FMN + H+ + (S)-Mandelate <=> FMNH2 + Benzoylformate (rxn07479; conditional)
H+ + Benzoylformate => CO2 + Benzaldehyde (rxn01294; conditional)
2 NADPH + 2 H+ + o-Nitrobenzoate <=> H2O + 2 NADP + o-Hydroxylaminobenzoate (rxn07541; conditional)
o-Hydroxylaminobenzoate <=> 3-Hydroxyanthranilate (rxn07544; conditional)
ATP + CoA + H+ + Cyclopropanecarboxylate => ADP + Phosphate + Cyclopropanecarboxyl-CoA (rxn07619; conditional)
H2O + Dihydrophloroglucinol <=> H+ + 3-Hydroxy-5-oxohexanoate (rxn07622; conditional)
Acetyl-CoA + H+ + 3-Hydroxy-5-oxohexanoate <=> Acetate + 3-Hydroxy-5-oxohexanoyl-CoA (rxn07623; conditional)
CoA + 3-Hydroxy-5-oxohexanoyl-CoA <=> Acetyl-CoA + H+ + (S)-3-Hydroxybutyryl-CoA (rxn07624; conditional)
(S)-3-Hydroxybutyryl-CoA => H2O + Crotonyl-CoA (rxn02167; conditional)
  requires: Enoyl-CoA hydratase (EC 4.2.1.17) OR Enoyl-CoA hydratase (EC 4.2.1.17) => degradation of branched-chain amino acids and alpha-keto acids OR enoyl-CoA hydratase
Cyclopropanecarboxyl-CoA <=> H+ + Crotonyl-CoA (rxn07620; conditional)
NADPH + O2 + H+ + Thiobenzamide => H2O + NADP + Thiobenzamide S-oxide (rxn07627; conditional)
NADPH + O2 + H+ + Thiobenzamide S-oxide => H2O + NADP + Thiobenzamide S,S-dioxide (rxn07628; conditional)
ATP + CoA + 4-Hydroxybenzoate => PPi + AMP + 4-Hydroxybenzoyl-CoA (rxn00964; conditional)
2 NADPH + O2 + 2 H+ + Anthranilyl-CoA => H2O + 2 NADP + 2-Amino-5-oxo-cyclohex-1-enecarboxy-CoA (rxn02809; conditional)
NADP + 2-Hydroxy-2-hydropyrone-4,6-dicarboxylate <=> NADPH + H+ + 2-Pyrone-4,6-dicarboxylate (rxn02982; conditional)
H2O + CO2 + Phenylphosphate <=> Phosphate + 2 H+ + 4-Hydroxybenzoate (rxn03882; conditional)
Cbl + Vanillate <=> H+ + Protocatechuate + Methylcobalamin (rxn07483; conditional)
H2O + ATP + Phenol => Phosphate + AMP + 2 H+ + Phenylphosphate (rxn12009; conditional)